Curated chemical-gene interactions, Comparative Toxicogenomics Database
Organism: Danio rerio

Effects on cell and tissue processes:
- the compound inhibits the reaction [[Cadmium Chloride results in increased abundance of Cadmium] which results in decreased otolith development], in Embryo, Nonmammalian, Saccule and Utricle (PMID 37060951)

Compound: 3'-O-(4-benzoyl)benzoyladenosine 5'-triphosphate (MeSH C033901)
